A KEGG ortholog group

## Pathways
- Basal transcription factors (map03022)
- Viral carcinogenesis (map05203)

## Functional classification
- KEGG Orthology (KO) > Brite Hierarchies > Protein families: genetic information processing > Transcription machinery
- Transcription machinery > Eukaryotic type > RNA polymerase II system > Basal transcription factors > TFIIA

The ortholog described above: transcription initiation factor TFIIA large subunit
KEGG ortholog K03122
Symbol: TFIIA1, GTF2A1, TOA1

## Genes in model organisms
- Homo sapiens (human): GTF2A1L, GTF2A1
- Mus musculus (house mouse): Gtf2a1l, Gtf2a1
- Drosophila melanogaster (fruit fly): TfIIA-L
- Caenorhabditis elegans (nematode): pqn-51
- Saccharomyces cerevisiae (budding yeast): TOA1
- Arabidopsis thaliana (thale cress): AT1G07470, AT1G07480, AT5G59230
- Rattus norvegicus (rat): Gtf2a1l, Gtf2a1
- Danio rerio (zebrafish): gtf2a1, gtf2a1l
- Schizosaccharomyces pombe (fission yeast): toa1
- Oryza sativa japonica (Japanese rice): 4338303

## Cross-references
- GO: 0016251

## References
- Zhou H et al. Uncleaved TFIIA is a substrate for taspase 1 and active in transcription. Mol Cell Biol 26:2728-35 (2006) doi:10.1128/MCB.26.7.2728-2735.2006
